pyridoxamine + O2 + H2O = pyridoxal + H2O2 + NH4(+)
Rhea reaction RHEA:30775

Left side:
- pyridoxamine [pyridoxaminium(1+)]: CHEBI:57761; formula C8H13N2O2, charge 1; SMILES Cc1ncc(CO)c(C[NH3+])c1O
- O2 [dioxygen]: CHEBI:15379; formula O2, charge 0; SMILES O=O
- H2O [water]: CHEBI:15377; formula H2O, charge 0; SMILES O
Right side:
- pyridoxal: CHEBI:17310; formula C8H9NO3, charge 0; SMILES Cc1ncc(CO)c(C=O)c1O
- H2O2 [hydrogen peroxide]: CHEBI:16240; formula H2O2, charge 0; SMILES OO
- NH4(+) [ammonium]: CHEBI:28938; formula H4N, charge 1; SMILES [NH4+]
Reaction SMILES (left to right): CC1=NC=C(CO)C(C[NH3+])=C1O.O=O.[H]O[H]>>[H]C(=O)C1=C(CO)C=NC(C)=C1O.[H]OO[H].[H][N+]([H])([H])[H]
Status: approved, chemically balanced.
Cross-references: KEGG R01710
